# IP6K3, inositol hexakisphosphate kinase 3 (Homo sapiens)

Lipid-related gene in the LIPID MAPS Proteome Database (LMP001730). Gene ID 117283. UniProt Q96PC2.

Synonyms: IHPK3; INSP6K3
Map Location: 6p21.31
Summary: This gene encodes a protein that belongs to the inositol phosphokinase (IPK) family. This protein is likely responsible for the conversion of inositol hexakisphosphate (InsP6) to diphosphoinositol pentakisphosphate (InsP7/PP-InsP5). It may also convert 1,3,4,5,6-pentakisphosphate (InsP5) to PP-InsP4. Alternative splicing results in multiple transcript variants encoding the same protein.[provided by RefSeq, Dec 2008]
BioCyc pathways: inositol pyrophosphates biosynthesis; superpathway of inositol phosphate compounds
Reactome pathways: Inositol phosphate metabolism; Synthesis of pyrophosphates in the cytosol
GO function: inositol-1,4,5-trisphosphate 3-kinase activity (IEA)
Domains: Inositol polyphosphate kinase